Complement inhibitors target different levels and steps of the complement cascade
Complement Inhibitors in Clinical Trials for Glomerular Diseases. Peter F. Zipfel, et al. Front Immunol. 2019;10:2166. PMC6776600, F11

Complement inhibitors target different levels and steps of the complement cascade. Complement inhibitors which are evaluated in clinical trials for various kidney diseases bind to different complement proteins and inhibit the cascade at different levels. C1 inhibitor binds to C1 and blocks C1 activation. OMS 721 binds to the lectin pathway protease MASP2. C3 targeting proteins include APL2 (Apellis) and AMY 101 (Amyndas). The Factor D inhibitor ACH-4471 (Achillion) binds to Factor D, a protease which cleaves in its active state Factor B. LPN023 (Novartis) a small Factor B binding protein blocks formation of the enzymatically active AP C3 Convertase. Several compounds target complement at the level of C5. Eculizumab, and the new version Ravulizumab (both Alexion) bind to C5 and block activation of the protein. Coversin is a tick derived C5 binding protein (Akari) and C5 inhibitor. C5 synthesis is blocked by Cemdisiran as an RNAi targeted strategy (Alnylam), and by LFG-316 (Novartis). The complement inflammatory C5a—C5aR1 axis is inhibited by IFX-1 (InflaRx) and Avacopan (Chemocentryx).

Text mining of the figure suggests these Homo sapiens genes: CP, MASP2, C3
Text mining of the figure suggests these Mus musculus genes: ap, Cp, Masp2, C3, Amy
